Caption: MYC is shown to stimulate genes involved in lipid synthesis. Citrate generated from glucose or glutamine is converted to acetyl-CoA for fatty acid synthesis. Glycerol coming from glucose provides the glyceride backbone for lipid synthesis. Not shown is the pathway for cholesterol synthesis, which is likely to be dependent on SREBP.
Paper: MYC, Metabolism, Cell Growth, and Tumorigenesis. Chi V. Dang. Cold Spring Harb Perspect Med. 2013 Aug;3(8):a014217. PMC3721271, F4
Pathway figure: MYC is shown to stimulate genes involved in lipid synthesis
